Organism: Homo sapiens
Source: HGNC, mainclass

Members (4):
DAPK1, LRRK1, LRRK2, MFHAS1

Category: ROCO family